Regulon: SIR1 regulon
Species: Saccharomyces cerevisiae S288c
Database: YEASTRACT+
Systematic name: YKR101W
Product: Sir1p
Targets: 307 genes: 0 with DNA binding evidence, 307 with expression evidence, 0 with both
Sign: positive means that the factor raises the gene's expression

Microarray analysis - WT vs TF Deletion (indirect evidence; Reimand 2010, PMID 20385592). Strain BY4741; S288C; R1158. Condition: Standard YPD conditions Dataset ewxtracted from The Longhorn Array Database (LAD). Transcription factor gene deletion. Genes negatively regulated (94):
PHO5, YBR225W, PHO89, MATALPHA2, KIN82, AAD3, YDL199C, YDL094C, TSR1, CDC7, YDR008C, CDC34, DOS2, VHS1, PAM1, PHM6, GGA1, URH1, PDR15, NPL3, UGO1, TRS31, PHO8, PUF6, GMC1,
YEL077C, MNN1, AFG3, ECM32, FMP10, YER188W, YGL235W, YGL230C, YGL218W, YPT32, MCM6, SUA5, OLE1, CGR1, ERG25, ECL1, RIE1, HXT1, REC104, YHR214W, CSS1, QDR2, HOS4, ELO1, YJL132W,
TRK1, HIR3, OXP1, YKL107W, DHR2, HBS1, OMA1, CLF1, YLR279W, YLR280C, YLR297W, YLR326W, PSP2, RCH1, ASI2, BIO3, HPF1, SMF1, TLG2, IZH2, YVC1, YOR111W, SMP3, DDP1, DCS2,
AFT2, MF(ALPHA)1, YPL114W, TEF1, GRS2, YPR084W, RPC40, RGC1, LOA1, RRP15, ASN1, SGE1, CDC15, YAR068W, YAR069C, BRN1, PTH2, YBR032W, LOH1

Microarray analysis - WT vs TF Deletion (indirect evidence; Reimand 2010, PMID 20385592). Strain BY4741; S288C; R1158. Condition: Standard YPD conditions Dataset ewxtracted from The Longhorn Array Database (LAD). Transcription factor gene deletion. Genes positively regulated (213):
ICS2, AMN1, TDP1, YCL001W-A, YCR018C-A, AIM6, CLB3, RTK1, ERP3, YDR034C-A, STE5, UME6, BUD26, GIC2, YDR340W, MOR1, MFA1, VPS60, YDR521W, MIT1, SMB1, HVG1, YER066C-A, YER138W-A, YFL068W,
YFL067W, STE2, PHO4, YGL193C, LYS5, NAB2, AGA2, BUD9, RME1, DBF2, YGR122C-A, YGR153W, ETP1, GPA1, ARG4, YHR145C, CRP1, MRPL6, RPN10, YHR219W, AXL2, FIS1, YIL060W, ULP2, BAR1,
SOP4, ATP12, PIR5, MTC1, ASF1, RBH2, KCH1, STE18, YJR087W, FRE2, SRY1, TRP3, ADD66, FAT3, ASH1, SIS2, PXL1, SIR1, SED5, MLO50, PET309, SIC1, RFX1, VTA1, NEJ1,
YLR334C, GAS2, SPP382, CNA1, SST2, PDP3, YLR460C, YRF1-4, YRF1-5, RPM2, CAT2, YOX1, FAR8, YMR046W-A, MOT3, ATP25, MYO5, FDO1, YMR158C-A, CEP3, YMR172C-A, HSC82, GYL1, DML1, SCJ1,
ERG8, DSK2, HER2, YNL338W, PHA2, SKP2, STB1, PCL1, RHO5, CUZ1, YNL146W, DMA2, NIS1, YNL058C, COG5, SLM2, YNL018C, MRX15, YOL166C, MED7, MCH4, NDJ1, PSK2, YOL013W-A, SLG1,
STI1, AKR2, HIR2, WHI2, MSA1, GYP1, SGO1, UFE1, STE4, DSC3, PAC1, FRT1, REV1, GDS1, NDD1, AMF1, YRF1-7, CLN2, HSP82, RKM1, FRK1, GCR1, DIG1, SWI1, AEP3,
PDH1, YPR002C-A, VPS69, YPR146C, ERP2, ERP1, YBL112C, YBL107W-A, AST1, SHP1, PEP8, YAR009C, YDR034C-C, YDR098C-A, YDR170W-A, YDR210C-C, YDR210W-A, YDR316W-A, YDR365W-B, YDR365W-A, YER137C-A, YER159C-A, YGR038C-A, YAR010C, YGR161C-C,
YJR027W, YJR028W, YJR026W, YLR035C-A, YLR157C-A, YLR227W-A, YLR256W-A, YLR410W-A, YML040W, YMR045C, GIP2, YNL284C-A, YNL054W-A, YOL103W-B, YOL103W-A, YOR192C-A, YOR343W-B, YOR343W-A, YPL257W-A, YPL257W-B, YBL005W-A, YBR012W-A, YBL101W-A, YCL020W, YDR261W-A,
YFL002W-B, YGR161W-A, YGR161W-B, YHR214C-B, YHR214C-C, YJR029W, YLR410W-B, YML045W-A, YMR046C, YMR050C, YMR051C, YOR192C-B, YPR158W-B
